RHEA:45372: N-(9Z-octadecenoyl)-sphinganine + H2O = sphinganine + (9Z)-octadecenoate

Left side:
- N-(9Z-octadecenoyl)-sphinganine [N-[(9Z)-octadecenoyl]sphinganine]: CHEBI:74100; formula C36H71NO3, charge 0; SMILES CCCCCCCC/C=C\CCCCCCCC(=O)N[C@@H](CO)[C@H](O)CCCCCCCCCCCCCCC
- H2O [water]: CHEBI:15377; formula H2O, charge 0; SMILES O
Right side:
- sphinganine [sphinganine(1+)]: CHEBI:57817; formula C18H40NO2, charge 1; SMILES CCCCCCCCCCCCCCC[C@@H](O)[C@@H]([NH3+])CO
- (9Z)-octadecenoate [oleate]: CHEBI:30823; formula C18H33O2, charge -1; SMILES CCCCCCCC/C=C\CCCCCCCC(=O)[O-]
Reaction SMILES (left to right): CCCCCCCC/C=C\CCCCCCCC(=O)N[C@@H](CO)[C@H](O)CCCCCCCCCCCCCCC.[H]O[H]>>CCCCCCCCCCCCCCC[C@@H](O)[C@@H]([NH3+])CO.CCCCCCCC/C=C\CCCCCCCC(=O)[O-]
Status: approved, chemically balanced.
Specific form of: an N-acylsphinganine + H2O = sphinganine + a fatty acid (RHEA:33551)

Enzymes curated in Swiss-Prot (2 proteins, 2 organisms):
- Homo sapiens (Human): ACER3, Alkaline ceramidase 3 (Q9NUN7; physiological direction left-to-right; experimental; PMID:20068046, PMID:30575723)
- Mus musculus (Mouse): Acer3, Alkaline ceramidase 3 (Q9D099; physiological direction left-to-right; by similarity)

Literature: PMID:20068046
